enabled by ACT1 Scer
Organism: Saccharomyces cerevisiae S288C
Type: Gene Ontology causal activity model
Gene products: ACT1

Activities:
1. ATP hydrolysis activity, enabled by ACT1 [PMID 8245125]